Multi-Targeted Therapeutic Mechanisms of Huangqi Guizhi Wuwu Decoction Against Rheumatoid Arthritis: An Integrated Approach Combining Serum Pharmacochemistry, Network Pharmacology, Metabolomics, and Experimental Validation
Multi-Targeted Therapeutic Mechanisms of Huangqi Guizhi Wuwu Decoction Against Rheumatoid Arthritis: An Integrated Approach Combining Serum Pharmacochemistry, Network Pharmacology, Metabolomics, and Experimental Validation. Zihua Xu, et al. Pharmaceuticals (Basel). 2026 Feb;19(2). PMC12943270, F7

HGWD interferes with RA based on TNF, Th17 cell differentiation, and IL-17 pathways

Automatic matches of the figure's words to Homo sapiens gene names (unchecked): STAT3, TNF, TRAF6, TRADD, TRAF2, TAB2, TAB3, TAB1
Automatic matches of the figure's words to Mus musculus gene names (unchecked): Stat3, Tnf, Traf6, Tradd, Traf2, Tab2, Tab3, Tab1, Il1
